Adenosylcobalamin biosynthesis in Bacteroides fragilis (strain ATCC 25285 / DSM 2151 / CCUG 4856 / JCM 11019 / LMG 10263 / NCTC 9343 / Onslow / VPI 2553 / EN-2)

Class: Cofactor biosynthesis

Member: Cobyric acid synthase, gene cobQ (BF2524), UniProt Q5LCE1
  Function: Catalyzes amidations at positions B, D, E, and G on adenosylcobyrinic A,C-diamide. NH(2) groups are provided by glutamine, and one molecule of ATP is hydrogenolyzed for each amidation.
  Evidence for the pathway: by sequence model
